A KEGG ortholog group

[Reactions catalysed]
  Prefumagillin <=> Fumagillin (R13147)

[Pathways]
  Biosynthesis of various antibiotics (map00998)
  Metabolic pathways (map01100)
  Biosynthesis of secondary metabolites (map01110)

[Modules]
  Fumagillin biosynthesis, farnesyl-PP => fumagillin (M00969)

Name of this ortholog: fumagillin biosynthesis monooxygenase
KEGG ortholog K22575
Symbol: AF470

[References]
  Lin HC et al. Generation of complexity in fungal terpene biosynthesis: discovery of a multifunctional cytochrome P450 in the fumagillin pathway. J Am Chem Soc 136:4426-36 (2014) PMID:24568283
